# 6-deoxocathasterone:brassinosteroid C23alpha-hydroxylase
KEGG reaction R07448

[Equation]
6-Deoxocathasterone + Oxygen <=> 6-Deoxoteasterone + H2O

[Compounds]
- H2O (C00001, H2O)
- Oxygen (C00007, O2)
- 6-Deoxocathasterone (C15798, C28H50O2)
- 6-Deoxoteasterone (C15799, C28H50O3)

[Substrate-product pairs]
- 6-Deoxocathasterone / 6-Deoxoteasterone (RC02078)

[Pathways]
- Brassinosteroid biosynthesis (map00905)
- Metabolic pathways (map01100)
- Biosynthesis of secondary metabolites (map01110)

[Enzymes]
- (EC 1.14.-.-)

[Orthologs]
- 3-epi-6-deoxocathasterone 23-monooxygenase (CYP90C1, ROT3, K12637): Arabidopsis ROT3
- 3-epi-6-deoxocathasterone 23-monooxygenase (CYP90D1, K12638): Arabidopsis CYP90D1

[Cross-references]
- RHEA: 69814

[References]
- Ohnishi T et al. C-23 hydroxylation by Arabidopsis CYP90C1 and CYP90D1 reveals a novel shortcut in brassinosteroid biosynthesis. Plant Cell 18:3275-88 (2006) PMID:17138693
